Ortholog: phorbol-12-myristate-13-acetate-induced protein 1
KEGG ortholog K10131
Symbol: PMAIP1, NOXA

[Pathways]
- Platinum drug resistance (map01524)
- p53 signaling pathway (map04115)
- Integrated stress response (ISR) signaling pathway (map04156)
- Apoptosis (map04210)
- Apoptosis - multiple species (map04215)
- Pathways in cancer (map05200)
- Viral carcinogenesis (map05203)
- Colorectal cancer (map05210)

[Genes in model organisms]
- Homo sapiens (human): PMAIP1
- Mus musculus (house mouse): Pmaip1
- Rattus norvegicus (rat): Pmaip1
- Danio rerio (zebrafish): pmaip1

[References]
- Hijikata M et al. Molecular cloning and characterization of a cDNA for a novel phorbol-12-myristate-13-acetate-responsive gene that is highly expressed in an adult T-cell leukemia cell line. J Virol 64:4632-9 (1990) PMID:2398525
- Ploner C et al. Noxa: at the tip of the balance between life and death. Oncogene 27 Suppl 1:S84-92 (2008) doi:10.1038/onc.2009.46
- Sun Y and Leaman DW. Involvement of Noxa in cellular apoptotic responses to interferon, double-stranded RNA, and virus infection. J Biol Chem 280:15561-8 (2005) doi:10.1074/jbc.M412630200
